Ligand: NRXN2
Organism: Homo sapiens
Protein name: Neurexin-2

Receptors in cell-cell communication lists:
NLGN2 (Neuroligin-2): listed by Baccin 2019 (via LIANA), CellChatDB (via LIANA), CellChatDB v2, ConnectomeDB2025, LIANA consensus, NeuronChatDB, NicheNet v2, OmniPath ligrecextra; NRXN signalling; cell-cell contact; KEGG: hsa04514; Synaptic adhesion molecule; inferred from the human pair; PMID 21424692, 22626544, 22626545
NLGN3 (Neuroligin-3): listed by Baccin 2019 (via LIANA), CellChatDB (via LIANA), CellChatDB v2, LIANA consensus, NeuronChatDB, NicheNet v2, OmniPath ligrecextra; most lists have ligand and receptor the other way round; NRXN signalling; cell-cell contact; KEGG: hsa04514; Synaptic adhesion molecule; PMID 8576240
NLGN1 (Neuroligin-1): listed by Baccin 2019 (via LIANA), CellChatDB (via LIANA), CellChatDB v2, LIANA consensus, NeuronChatDB, OmniPath ligrecextra; most lists have ligand and receptor the other way round; NRXN signalling; cell-cell contact; KEGG: hsa04514; Synaptic adhesion molecule
ADGRL1 (Adhesion G protein-coupled receptor L1): listed by CellChatDB v2, CellPhoneDB v5, ICELLNET v2, OmniPath ligrecextra; ADGRL signalling; cell-cell contact; Signaling by Neurexin; receptor-receptor; Adhesion GPCR; PMID 25728924, 34022279, 27091502, 35907405, 28968187, 22262843
DAG1 (Dystroglycan 1): listed by CellChatDB v2, CellPhoneDB v5, ConnectomeDB2025, NicheNet v2; NRXN signalling; cell-cell contact; Signaling by Neurexin; receptor-receptor; inferred from the human pair; PMID 21628410, 29100073, 11470830
CLSTN3 (Calsyntenin-3): listed by CellChatDB v2, ConnectomeDB2025; NRXN signalling; cell-cell contact; inferred from the human pair; PMID 32434929
FGFRL1 (Fibroblast growth factor receptor-like 1): listed by Cellinker (via LIANA), NicheNet v2
IGSF21 (Immunoglobulin superfamily member 21): listed by Cellinker (via LIANA), NicheNet v2
LRRTM2 (Leucine-rich repeat transmembrane neuronal protein 2): listed by CellChatDB v2, ConnectomeDB2025; NRXN signalling; cell-cell contact; inferred from the human pair; PMID 20519524, 20064387, 20064388
SIGLEC8 (Sialic acid-binding Ig-like lectin 8): listed by Cellinker (via LIANA), NicheNet v2
VSTM2B (V-set and transmembrane domain-containing protein 2B): listed by Cellinker (via LIANA), NicheNet v2
CLSTN1 (Calsyntenin-1): listed by CellChatDB v2; NRXN signalling; cell-cell contact; PMID 32434929
CLSTN2 (Calsyntenin-2): listed by CellChatDB v2; NRXN signalling; cell-cell contact; PMID 32434929
FGFR4 (Fibroblast growth factor receptor 4): listed by NicheNet v2
LRRTM1 (Leucine-rich repeat transmembrane neuronal protein 1): listed by CellChatDB v2; NRXN signalling; cell-cell contact; PMID 20519524, 20064387, 20064388
LRRTM3 (Leucine-rich repeat transmembrane neuronal protein 3): listed by CellChatDB v2; NRXN signalling; cell-cell contact; PMID 20519524, 20064387, 20064388
LRRTM4 (Leucine-rich repeat transmembrane neuronal protein 4): listed by CellChatDB v2; NRXN signalling; cell-cell contact; PMID 20519524, 20064387, 20064388
NLGN4X (Neuroligin-4, X-linked): listed by NeuronChatDB; Synaptic adhesion molecule
NLGN4Y (Neuroligin-4, Y-linked): listed by NeuronChatDB; Synaptic adhesion molecule
TNFRSF11B (Tumor necrosis factor receptor superfamily member 11B): listed by NicheNet v2